TGF‐B‐induced PI3K/AKT/mTOR pathway
TGF‐β‐induced PI3K/AKT/mTOR pathway controls myofibroblast differentiation and secretory phenotype of valvular interstitial cells through the modulation of cellular senescence in a naturally occurring in vitro canine model of myxomatous mitral valve disease. Qiyu Tang, et al. Cell Prolif. 2023 Jun;56(6):e13435. PMC10280140, F11

Schematic illustration of TGF‐β‐induced PI3K/AKT/mTOR/p70 S6K pathway in the regulation of cell phenotype, ECM synthesis, apoptosis, autophagy and senescence in aVICs in canine MMVD. aVIC, activated myofibroblast phenotype; ECM, extracellular matrix; MMVD, myxomatous mitral valve disease; TGF‐β, transforming growth factor β.

Candidate Homo sapiens genes, from OCR of the figure and alias matching: MMP9, TGFBR1, TGFBR2, ATG3, ATG5, ATG7, IRS1, MTOR
